Target: HGS
Organism: Homo sapiens
Identifier: O14964
Protein name: Hepatocyte growth factor-regulated tyrosine kinase substrate

Regulation collected from pathway and interaction resources:
NF2 (Merlin) inhibits HGS [BioGRID, HINT, HPRD, IntAct, Lit-BM-17, SPIKE, Wang; PMID 11285248, 12444101, 12444102, 10861283, 29997244, 37398436, 11779178, 32814053, 16713569]
EPS15 (Epidermal growth factor receptor substrate 15) activates HGS [HINT, HPRD, Lit-BM-17, SPIKE, Wang; PMID 10809762, 18362181, 10514494, 12551915, 15772161, 27008177, 16713569]
EGFR (Epidermal growth factor receptor) activates HGS [HINT, HPRD, HPRD-phos, Li2012, PhosphoPoint, PhosphoSite, SIGNOR, Wang, iPTMnet, phosphoELM; PMID 15212941, 20308550, 12953068, 17016520]
EGF (Pro-epidermal growth factor) activates HGS [BEL-Large-Corpus, REACH, Wang; PMID 12953068, 22800866]
MAP3K7 (Mitogen-activated protein kinase kinase kinase 7) acts on HGS [HPRD, InnateDB, PhosphoPoint, SPIKE; PMID 11397816, 16713569]
MET (Hepatocyte growth factor receptor) activates HGS [HPRD, PhosphoPoint, SPIKE, Wang; PMID 8380735, 16713569]
PAK1 (Serine/threonine-protein kinase PAK 1) acts on HGS [HPRD, PhosphoPoint, SPIKE; PMID 11397816, 16713569]
SH3RF1 (E3 ubiquitin-protein ligase SH3RF1) inhibits HGS [SIGNOR; PMID 16084064]
SRC (Proto-oncogene tyrosine-protein kinase Src) activates HGS [REACH, Wang; PMID 22800866]
Signalling regulators without a cited paper, each activates HGS: CBL, EPN1, EPS15L1, ITCH [Wang]
Signalling regulators without a cited paper, each inhibits HGS: VPS4A, VPS4B [Wang]
AR (Androgen receptor) regulates transcription of HGS [HTRIdb; PMID 20610535]
YY1 (Transcriptional repressor protein YY1) represses transcription of HGS [ExTRI, NTNU.Curated; PMID 9857059]
hsa-miR-296 targets the mRNA of HGS [miR2Disease, miRTarBase, miRecords; PMID 18977327, 26500043]
Phosphorylation at Tyr329 by EGFR [HPRD, KEA, Li2012, PhosphoSite, SIGNOR, phosphoELM; PMID 12953068, 17016520]
Phosphorylation at Tyr334 by EGFR [SIGNOR; PMID 12953068]
Binding partners, no direction known: ACTN4 [BioGRID, Lit-BM-17; PMID 26819309, 15772161]; APC [SPIKE; PMID 20936779]; APP [HINT, InnateDB; PMID 19019082, 21244100, 21832049]; BEGAIN [HPRD, SPIKE; PMID 16189514]; CCDC33 [HPRD, HuRI, SPIKE; PMID 16189514, 17145710]; CDR2 [HINT, HuRI, IntAct; PMID 26871637, 32296183]; CEP55 [HINT, HPRD, HuRI, IntAct, SPIKE; PMID 17853893, 32296183]; CEP63 [HINT, HuRI, IntAct; PMID 26871637, 32296183]; CLTC [HINT, HPRD, Lit-BM-17, SPIKE; PMID 11532964, 28581508, 16716190, 21411634, 16713569]; CRX [HINT, HuRI, IntAct; PMID 26871637, 32296183]; CSTF2 [HuRI, IntAct; PMID 25416956, 32296183]; DAZAP2 [HPRD, HuRI, IntAct, SPIKE; PMID 16189514, 25416956, 32296183, 16713569]; DLG4 [HPRD, Lit-BM-17, SPIKE; PMID 12151521, 16713569]; DYDC1 [HINT, HuRI; PMID 26871637]; EHMT2 [HPRD, SPIKE; PMID 16189514, 16713569]; EXOC7 [HPRD, IntAct, SPIKE; PMID 16189514, 25416956, 16713569]; EXOC8 [HPRD, SPIKE; PMID 16189514, 16713569]; FAM168A [HINT, HuRI, IntAct; PMID 26871637, 32296183]; GFI1B [HPRD, SPIKE; PMID 16713569]; GGA1 [DOMINO, SPIKE; PMID 15611048]; GGA2 [DOMINO, HINT, Lit-BM-17, SPIKE; PMID 15611048, 19019082]; GGA3 [DOMINO, SPIKE; PMID 15611048]; GKAP1 [HPRD, SPIKE; PMID 16189514, 16713569]; HAP1 [HINT, HPRD, HuRI, SPIKE; PMID 12021262, 16713569]; ING5 [HuRI, IntAct; PMID 25416956, 32296183]; INTS4 [HINT, IntAct; PMID 26871637, 25416956, 31515488]; KIAA0753 [HINT, HuRI; PMID 26871637]; KRT13 [HINT, HuRI, IntAct; PMID 26871637, 32296183]; KRT15 [HuRI, IntAct; PMID 25416956, 32296183]; KRT18 [HINT, HPRD, HuRI, IntAct, SPIKE; PMID 25910212, 26871637, 16189514, 32296183, 16713569]
Binding partners, no direction known: KRT19 [HPRD, HuRI, IntAct, SPIKE; PMID 16189514, 32296183, 16713569]; KRT31 [HINT, HuRI, IntAct; PMID 33961781, 25416956, 32296183]; KRT33B [HINT, HuRI, IntAct; PMID 26871637, 32296183]; KRT38 [HINT, HuRI, IntAct; PMID 26871637, 25416956, 32296183]; KRT40 [HINT, IntAct; PMID 26871637, 25416956]; KRT6A [HINT, IntAct; PMID 26871637, 25416956]; LDOC1 [HINT, HPRD, HuRI, IntAct, SPIKE; PMID 26871637, 16189514, 25416956, 32296183, 16713569]; LITAF [HINT, IntAct; PMID 25910212, 25416956, 31515488]; LURAP1 [HPRD, HuRI, IntAct, SPIKE; PMID 16189514, 32296183, 17145710]; LYST [HPRD, Lit-BM-17, SPIKE; PMID 11984006, 16713569]; MAGED1 [HINT, HuRI, IntAct; PMID 26871637, 32296183]; MAPK1IP1L [HINT, IntAct; PMID 26871637, 25416956]; MED7 [HINT, HPRD, IntAct, SPIKE; PMID 26871637, 16189514, 16713569]; MIF4GD [HINT, HPRD, HuRI, IntAct, SPIKE; PMID 26871637, 16189514, 25416956, 31515488, 32296183, 17145710]; MRFAP1L1 [HuRI, IntAct; PMID 25416956, 32296183]; NDC80 [HuRI, IntAct; PMID 25416956, 32296183]; NEDD4 [HPRD, SPIKE; PMID 12230472, 16713569]; NMI [HINT, HPRD, HuRI, IntAct, SPIKE; PMID 26871637, 16189514, 32296183, 16713569]; NUP54 [HuRI, IntAct; PMID 25416956, 31515488, 32296183]; NUP62 [HINT, HuRI; PMID 26871637]; ODAD1 [HINT, HuRI, IntAct; PMID 26871637, 33961781, 25416956, 32296183]; P4HA3 [HuRI, IntAct; PMID 25416956, 32296183]; PAX6 [HuRI, SPIKE; PMID 16713569]; PELP1 [HPRD, Lit-BM-17; PMID 16352611]; PIK3R1 [HPRD, SPIKE; PMID 10970851, 16713569]; POGZ [HuRI, IntAct; PMID 25416956, 32296183]; SMAD3 [Cui2007, HPRD, NetPath, Wang; PMID 11094085]; SNX1 [BioGRID, HPRD, SPIKE; PMID 11110793, 19874558, 16713569]; STAM [BioGRID, DIP, HINT, HPRD, HuRI, IntAct, Lit-BM-17, SPIKE, Wang; PMID 9407053, 19278655, 20505072, 24344129, 33961781, 35271311, 16189514, 29892012, 31515488, 13679051, 20736164, 24790097, 16713569]; STAM2 [BioGRID, HINT, HPRD, KEGG, SPIKE, Wang; PMID 15113837, 35271311, 16189514, 16713569]
Binding partners, no direction known: TADA2A [HINT, HPRD, IntAct, SPIKE; PMID 26871637, 16189514, 32296183, 16713569]; TEKT1 [HINT, HuRI, IntAct; PMID 26871637, 32296183]; TFG [HINT, HuRI; PMID 26871637]; TLE5 [HINT, HuRI, IntAct; PMID 26871637, 32296183]; TOM1 [DOMINO, SPIKE; PMID 15611048]; TOM1L1 [DOMINO, HPRD, SPIKE; PMID 15611048]; TRAF4 [HINT, HuRI, IntAct; PMID 26871637, 32296183]; TRIM17 [HINT, HuRI, IntAct; PMID 26871637, 32296183]; TRIM27 [HINT, HuRI; PMID 26871637]; TRIM69 [HINT, HuRI, IntAct; PMID 26871637, 32296183]; TSG101 [BioGRID, DIP, HINT, HPRD, IntAct, LMPID, Lit-BM-17, SPIKE; PMID 17182674, 17320394, 21070952, 12802020, 12900394, 12900395, 14505570, 14519844, 17229889, 28581508, 35271311, 16189514, 31515488, 19542561, 27764233, 16713569]; UBA52 [DOMINO, HPRD, SPIKE; PMID 12207904, 11916981, 16713569]; UBB [DOMINO, HPRD; PMID 12207904, 16429130]; UBC [DOMINO, HINT, HPRD, IntAct, Lit-BM-17, SPIKE; PMID 12207904, 11916981, 11988743, 12230472, 12750381, 16429130, 16735510, 18626516, 20504764, 23314748, 26456826, 28190767, 28581508, 31699778, 16771824]; UBE2I [HPRD, SPIKE; PMID 16189514, 16713569]; UBQLN1 [HPRD, SPIKE; PMID 16189514, 16713569]; UBQLN4 [HPRD, SPIKE; PMID 16713569]; USHBP1 [HINT, HPRD, IntAct, SPIKE; PMID 26871637, 16189514, 16713569]; VPS37B [HINT, HuRI, IntAct; PMID 26871637, 32296183]; VPS37C [HINT, HPRD; PMID 15509564]; WASHC1 [BioGRID, HuRI; PMID 29891722]

Intercellular roles and location: intracellular
NetPath pathways: Epidermal growth factor receptor (EGFR); Fibroblast growth factor-1 (FGF1); T Cell Receptor (TCR); Transforming growth factor beta (TGF-beta) receptor
SignaLink pathways: TGF